Trisporate biosynthesis in Mucor mucedo (Common pinmould)

Class: Pheromone biosynthesis

Member: 4-dihydromethyl-trisporate dehydrogenase, gene tdh, UniProt Q01213, EC 1.1.1.-
  Function: Catalyzes the NADP-dependent oxidation of (+) mating-type specific precursor 4-dihydromethyl-trisporate to methyl-trisporate.
